NIPBL: innate immunity interactions
Curated in InnateDB. Organism: Homo sapiens.

EED interacts with NIPBL (physical association). anti bait coimmunoprecipitation, epithelial cell, prostate gland, PMID 24457600; affinity chromatography technology, PMID 24457600